Gene set: ATMYB88_CONFIRMED
Species: Arabidopsis thaliana
Database: PlantGSEA
Description: Confirmed target genes of transcription factor: AtMYB88

Confirmed target genes of transcription factor: AtMYB88 according to Yilmaz et al: AGRIS: the Arabidopsis Gene Regulatory Information Server, an update. Nucleic acids research 2011, 39(Database issue):D1118-1122
Authors: Xijin Ge
Collection: TF

Genes (13):
- CDC6 (cell division control 6)
- AT1G07270 (Cell division control, Cdc6)
- RLP38 (receptor like protein 38)
- CDKB1;1 (cyclin-dependent kinase B1;1)
- AT1G69580 (Homeodomain-like superfamily protein)
- LBD18 (LOB domain-containing protein 18)
- SEX1 (Pyruvate phosphate dikinase, PEP/pyruvate binding domain-containing protein)
- NAC6 (NAC domain containing protein 6)
- GN (sec7 domain-containing protein)
- CYCT1;1 (cyclin T1;1)
- AT3G22870 (F-box and associated interaction domains-containing protein)
- CYCD4;1 (CYCLIN D4;1)
- CDC2 (cell division control 2)
